RPS16 (ribosomal protein S16)
Signalling relations curated in SPIKE. Organism: Homo sapiens.

- Member of: 40S ribosomal complex (complex); Ribosomal proteins (family)
- Interacts with: TNFRSF1B (Y2H) [PMID 14743216, 17145710]; TNFRSF1A (Y2H) [PMID 14743216, 17145710]; NDRG1 (Y2H) [PMID 17145710]; CNBP (Y2H) [PMID 17145710, 17353931]; ATG5 (Y2H) [PMID 17145710]; IKBKE (Y2H) [PMID 17145710]; MAP3K1 (Y2H) [PMID 14743216, 17145710]; PINX1 (IP) [PMID 17353931]; EIF6 (Y2H) [PMID 17145710]; NFKB2 (Y2H) [PMID 14743216, 17145710]; CDK2 (Y2H) [PMID 17145710]; DDX56 (IP) [PMID 17353931]; TRADD (Y2H) [PMID 14743216, 17145710]; NME2 (Y2H) [PMID 17145710]; CAMSAP2 (IP) [PMID 16713569]; GRB2 (Y2H) [PMID 17145710]; MAP3K14 (Y2H) [PMID 14743216, 17145710]; IKBKG (Y2H) [PMID 14743216, 17145710]; MAGEB2 (Y2H) [PMID 17145710, 17353931]; MAP3K3 (Y2H) [PMID 14743216, 17145710]; EIF1B (Y2H) [PMID 17145710]; VHL (Y2H) [PMID 17145710]; RELA (Y2H) [PMID 14743216, 17145710]